Revolutionizing pediatric neuroblastoma treatment: unraveling new molecular targets for precision interventions
Revolutionizing pediatric neuroblastoma treatment: unraveling new molecular targets for precision interventions. Min Zheng, et al. Front Cell Dev Biol. 2024;12:1353860. PMC11004261, F3

Overview of the signaling pathway of DPYSL3. DPYSL3 is primarily located in the nervous system and is crucial in enhancing neurite growth, guiding axons, and shaping the nervous system’s structural framework. This gene further regulates the actin cytoskeleton, which promotes the cell migration. F-actin co-localizes in lamellipodia and maintains the equilibrium, causing overexpression of DYPSL3 following the promotion of cell migration. The level of DPYSL3 changes with a change in MYCN expression, which GSK-3β regulates. DYPSL3, Dihydropyrimidinase-like 3; EZH2, Enhancer of zeste homolog 2; Akt: Akt serine/threonine kinase family; MYCN, myc avian myelocytomatosis viral oncogene neuroblastoma.

Text mining of the figure suggests these Homo sapiens genes: DPYSL3, EZH2, GSK3B
